tRNA methylation (yeast) (MetaCyc pathway; reactions matched in BKMS-react)

- multisite-specific tRNA:(cytosine-C5)-methyltransferase (EC 2.1.1.202) [Saccharomyces cerevisiae S288C NCL1]; tRNA (cytosine34-C5)-methyltransferase (EC 2.1.1.203) [Homo sapiens NSUN2; Mus musculus Nsun2]: S-adenosyl-L-methionine + cytosine34 in tRNA precursor = S-adenosyl-L-homocysteine + 5-methylcytosine34 in tRNA precursor
   note: natural substrates, nucleotide
   ids: MetaCyc RXN-11856; BRENDA BR49441
- multisite-specific tRNA:(cytosine-C5)-methyltransferase (EC 2.1.1.202) [Saccharomyces cerevisiae S288C NCL1]: S-adenosyl-L-methionine + cytosine40 in tRNA precursor = S-adenosyl-L-homocysteine + 5-methylcytosine40 in tRNA precursor
   note: natural substrates, nucleotide
   ids: MetaCyc RXN-11857; BRENDA BR49442
- multisite-specific tRNA:(cytosine-C5)-methyltransferase (EC 2.1.1.202) [Saccharomyces cerevisiae S288C NCL1]: S-adenosyl-L-methionine + cytosine48 in tRNA = S-adenosyl-L-homocysteine + 5-methylcytosine48 in tRNA
   note: natural substrates, nucleotide
   ids: MetaCyc RXN-11858; BRENDA BR49443
- multisite-specific tRNA:(cytosine-C5)-methyltransferase (EC 2.1.1.202) [Saccharomyces cerevisiae S288C NCL1]; tRNA (cytosine49-C5)-methyltransferase (EC 2.1.1.B43): S-adenosyl-L-methionine + cytosine49 in tRNA = S-adenosyl-L-homocysteine + 5-methylcytosine49 in tRNA
   note: natural substrates, nucleotide
   ids: MetaCyc RXN-11859; BRENDA BR49444
- tRNASer (uridine44-2'-O)-methyltransferase (EC 2.1.1.211) [Homo sapiens TRMT44; Mus musculus Trmt44; Saccharomyces cerevisiae S288C TRM44]: S-adenosyl-L-methionine + uridine44 in tRNASer = S-adenosyl-L-homocysteine + 2'-O-methyluridine44 in tRNASer
   note: natural substrates, nucleotide
   ids: MetaCyc RXN-12368; BRENDA BR49683
- tRNA (guanine10-N2)-dimethyltransferase (EC 2.1.1.213); tRNA (guanine10-N2)-methyltransferase (EC 2.1.1.214) [Homo sapiens TRMT11; Mus musculus Trmt11; Saccharomyces cerevisiae S288C TRM11]; no enzyme assigned: S-adenosyl-L-methionine + guanine10 in tRNA = S-adenosyl-L-homocysteine + N2-methylguanine10 in tRNA
   note: natural substrates, nucleotide
   ids: MetaCyc RXN-12369,RXN-12374; BRENDA BR49685
- tRNA (adenine58-N1)-methyltransferase (EC 2.1.1.220) [Homo sapiens TRMT61B, TRMT61A; Mus musculus Trmt61a; Saccharomyces cerevisiae S288C GCD14]: S-adenosyl-L-methionine + adenine58 in tRNA = S-adenosyl-L-homocysteine + N1-methyladenine58 in tRNA
   note: natural substrates, nucleotide
   ids: MetaCyc RXN-12466; BRENDA BR49695
- tRNA:m4X modification enzyme (EC 2.1.1.225) [Homo sapiens TRMT13; Mus musculus Trmt13; Saccharomyces cerevisiae S288C TRM13]: S-adenosyl-L-methionine + cytidine4 in tRNAPro = S-adenosyl-L-homocysteine + 2'-O-methylcytidine4 in tRNAPro
   note: natural substrates, nucleotide
   ids: MetaCyc RXN-12477; BRENDA BR49698
- tRNA:m4X modification enzyme (EC 2.1.1.225) [Homo sapiens TRMT13; Mus musculus Trmt13; Saccharomyces cerevisiae S288C TRM13]: S-adenosyl-L-methionine + adenosine4 in tRNAHis = S-adenosyl-L-homocysteine + 2'-O-methyladenosine4 in tRNAHis
   note: natural substrates, nucleotide
   ids: MetaCyc RXN-12479; BRENDA BR49700
- tRNA (carboxymethyluridine34-5-O)-methyltransferase (EC 2.1.1.229) [Homo sapiens ALKBH8; Mus musculus Alkbh8; Saccharomyces cerevisiae S288C TRM9; Arabidopsis thaliana TRM9]: S-adenosyl-L-methionine + carboxymethyluridine34 in tRNA = S-adenosyl-L-homocysteine + 5-(2-methoxy-2-oxoethyl)uridine34 in tRNA
   note: natural substrates, nucleotide
   ids: MetaCyc RXN-12461; BRENDA BR49704
- tRNA (guanine26-N2)-dimethyltransferase (EC 2.1.1.216) [Homo sapiens TRMT1; Mus musculus Trmt1; Saccharomyces cerevisiae S288C TRM1; Arabidopsis thaliana At5g15810, At3g02320]: S-adenosyl-L-methionine + guanine26 in tRNA = S-adenosyl-L-homocysteine + N2-methylguanine26 in tRNA
   note: The enzyme dissociates from its tRNA substrate between the two consecutive methylation reactions. In contrast to tRNA (guanine26-N2/guanine27-N2)-dimethyltransferase,tRNA (guanine26-N2)-dimethyltransferase does not catalyse the methylation of guanine27 in tRNA.  The combined activity of the enzyme is described by  |FRAME: RXN-12377|; natural substrates, nucleotide
   ids: MetaCyc RXN-12375; BRENDA BS413590
- tRNA (guanine26-N2)-dimethyltransferase (EC 2.1.1.216) [Homo sapiens TRMT1; Mus musculus Trmt1; Saccharomyces cerevisiae S288C TRM1; Arabidopsis thaliana At5g15810, At3g02320]: S-adenosyl-L-methionine + N2-methylguanine26 in tRNA = S-adenosyl-L-homocysteine + N2-dimethylguanine26 in tRNA
   note: The enzyme dissociates from its tRNA substrate between the two consecutive methylation reactions. In contrast to tRNA (guanine26-N2/guanine27-N2)-dimethyltransferase,tRNA (guanine26-N2)-dimethyltransferase does not catalyse the methylation of guanine27 in tRNA.  The combined activity of the enzyme is described by  |FRAME: RXN-12377|.; natural substrates, nucleotide
   ids: MetaCyc RXN-12376; BRENDA BS413597
- tRNA (guanine37-N1)-methyltransferase (EC 2.1.1.228) [Homo sapiens TRMT5; Mus musculus Trmt5; Saccharomyces cerevisiae S288C TRM5; Escherichia coli K-12 trmD; Arabidopsis thaliana At3g56120, At4g27340; Bacillus subtilis subsp. subtilis str. 168 trmD]: S-adenosyl-L-methionine + guanine37 in tRNAPhe = S-adenosyl-L-homocysteine + N1-methylguanine37 in tRNAPhe
   note: natural substrates, nucleotide
   ids: MetaCyc RXN-14517; BRENDA BS454612
- tRNA (cytidine32/guanosine34-2'-O)-methyltransferase (EC 2.1.1.205) [Homo sapiens FTSJ1; Mus musculus Ftsj1; Saccharomyces cerevisiae S288C TRM7]: S-adenosyl-L-methionine + guanosine34 in tRNA = 2'-O-methylguanosine34 in tRNA + S-adenosyl-L-homocysteine + H+
   note: natural substrates, nucleotide
   ids: MetaCyc RXN-11868
- tRNA:m4X modification enzyme (EC 2.1.1.225) [Homo sapiens TRMT13; Mus musculus Trmt13; Saccharomyces cerevisiae S288C TRM13]: S-adenosyl-L-methionine + cytidine4 in tRNAGly = S-adenosyl-L-homocysteine + 2'-O-methylcytidine4 in tRNAGly (GCC) + H+
   note: natural substrates, nucleotide
   ids: MetaCyc RXN-12478
Gene names in square brackets are Swiss-Prot proteins with that EC number.